Caption: The p53 pathway. p53 is a critical responder to various modes of cellular stress substantiating its role as a key tumor suppressor in cancer biology. These modes serve to activate p53 both by stabilizing the protein (decreasing its MDM2 mediated proteasomal degradation) and enhancing its function as a transcription factor. The response to p53 encompasses a wide range of cellular processes that allow the cell to recover/repair the damage induced by the stress. The determination of which effector pathway it uses is dependent on several variables including the source of the stress, the cell type and surrounding microenvironment
Paper: Small molecule compounds targeting the p53 pathway: are we finally making progress?. Xin Yu, et al. Apoptosis. 2014;19(7):1055-1068. PMC4039992, F1
Pathway figure: The p53 pathway
